# Max (Max protein)

Organism: Mus musculus
Source: TRRUST v2
Content: regulatory links found by sentence-based text mining and checked by hand

Activated targets (1):
- Cad (carbamoyl-phosphate synthetase 2, aspartate transcarbamylase, and dihydroorotase): PMID 9111322

Repressed targets (2):
- Ccnb1 (cyclin B1): PMID 8808703
- Cebpd (CCAAT/enhancer binding protein delta): PMID 20426839

Targets, direction not stated (4):
- Atxn3 (ataxin 3): PMID 15233999
- Bax (BCL2-associated X protein): PMID 11103792
- Odc1 (ornithine decarboxylase, structural 1): PMID 7478599
- Trp53 (transformation related protein 53): PMID 10348347, 8494784
